Pathway figure: Eutopic Endometrium Proteome in Endometriosis Reveals Candidate Markers and Molecular Mechanisms of Physiopathology
Paper: PMC8870972
Candidate Homo sapiens genes, from OCR of the figure and alias matching: BCR, CD19, SYK, PTEN, CD37, TSC2, RHEB, BAD, MDM2, RBL2, MCL1
